MAPK3
Organism: Homo sapiens
Identifier: P27361
Protein name: Mitogen-activated protein kinase 3

Regulation collected from pathway and interaction resources:
RET (Proto-oncogene tyrosine-protein kinase receptor Ret) activates MAPK3 [BEL-Large-Corpus, HPRD, PhosphoSite, SIGNOR, Wang, iPTMnet, phosphoELM; PMID 16153436, 10206983, 10464310, 10508618, 10542198, 10558990, 10597231, 10604992, 10617652, 10645003, 10667594, 10712263, 10751321, 10779765, 10799542, 10803464, 10849428, 10867021, 10925301, 10940302, 10958690, 10958798, 11016927, 11024037, 11043579, 11046056, 11073973, 11083859, 11103941, 11159838, 11230338, 11278407, 11287604, 11352917, 11416124, 11502744, 11585739, 11706017, 11752053, 11777927, 11827968, 11864968, 11875080, 11884401, 11922392, 11940578, 11959800, 11970985, 11971971, 11994288, 12014987, 12029087, 12048182, 12077249, 12082540, 12097262, 12124352, 12133965, 12138104, 12149254, 12181310, 12242309, 12356731, 12368275, 12370087, 12376318, 12384403, 12384432, 12391272, 12402043, 12433918, 12444552, 12511559, 12526087, 12527803, 12554776, 12558965, 12576312, 12660819, 12765939, 12808105, 12821943, 12874275, 12897059, 12909616, 12952943, 12963813, 14557270, 14559232, 14610044, 14625304, 14676826, 14707024, 14718389, 14764579, 14963038, 14976148, 14998784, 15004239, 15007380, 15007386, 15035987, 15059847, 15059947, 15100319, 15143154, 15212956, 15271996, 15282551, 15289328, 15297577, 15304500, 15308678, 15315965, 15328343, 15466476, 15486045, 15541367, 15558056, 15580310, 15611080, 15630487, 15637081, 15657177, 15657432, 15665049, 15681433, 15696170, 15713673, 15728578, 15781651, 15788397, 15851026, 15866871, 15879307, 15897464, 15899879, 15935618, 15939799, 15956760, 15958730, 15963258, 15994317, 16002410, 16038803, 16076871, 16135812, 16141331, 16149052, 16162500, 16163708, 16177091, 16185843, 16195541, 16250012, 16280323, 16331263, 16373398, 16380505, 16387841, 16413470, 16434970, 16446383, 16449644, 16452220, 16455819, 16459330, 16461767, 16464862, 16467309, 16498402, 16505244, 16574647, 16582879, 16624816, 16624867, 16641227, 16682955, 16710359, 16728403, 16740725, 16740736, 16774943, 16778204, 16790523, 16822962, 16840783, 16843264, 16844778, 16904111, 16919488, 16928771, 16931794, 17016429, 17053147, 17056593, 17062641, 17064352, 17106060, 17110082, 17110601, 17114467, 17123942, 17142325, 17150968, 17157787, 17157789, 17173941, 17188005, 17196532, 17209041, 17209045, 17210721, 17239630, 17240116, 17250586, 17255109, 17283137, 17283152, 17289590, 17292825, 17297454, 17303383, 17307705, 17317777, 17341659, 17360704, 17371847, 17371994, 17377139, 17391526, 17404396, 17409387, 17495961, 17510392, 17525129, 17525735, 17537990, 17560175, 17562849, 17567959, 17579083, 17590453, 17591920, 17615152, 17621270, 17634226, 17667937, 17671177, 17685427, 17785202, 17855349, 17890097, 17901130, 17906618, 17913704, 17922836, 17928416, 18032526, 18045996, 18063582, 18097051, 18198175, 18212246, 18215133, 18246127, 18263590, 18267069, 18299328, 18305109, 1835084, 18424438, 18451171, 18454177, 18463290, 18519681, 18593598, 18593910, 18658095, 18692468, 18760948, 18775330, 18805968, 18819921, 18838481, 18847491, 18851832, 18938240, 18941537, 18941890, 18957207, 19002495, 19011679, 19029090, 19036157, 19036927, 19050043, 19088846, 19106095, 19112174, 19118012, 19147767, 19153083, 19169277, 19193766, 19205871, 19217381, 19261611, 19286657, 19326083, 19377875, 19426503, 19460345, 19494114, 19543320, 19718025, 19858202, 19888469, 19925796, 19934253, 19935718, 19941816, 19956644, 19995915, 20008839, 20010870, 20022946, 20065107, 20072652, 20082306, 20122898, 20129247, 20138986, 20145126, 20145145, 20160123, 20185553, 20228268, 20231899, 20234004, 20361349, 20375017, 20385359, 20388777, 20395206, 20410276, 20459645, 20478260, 20485667, 20494825, 20498373, 20531297, 20534535, 20543098, 20566643, 20599567, 20647329, 20667468, 20736304, 20808799, 20840866, 20927383, 20930115, 21045017, 21057531, 21072043, 21081844, 21123455, 21129803, 21149447, 21188622, 21192818, 21215800, 21220474, 21228323, 21258408, 21278199, 21408150, 21423210, 21423211, 21441955, 21454539, 21454675, 21460222, 21477078, 21478863, 21478903, 21478906, 21478911, 21487005, 21499296, 21499301, 21561860, 21575862, 21602434, 21653826, 21659545, 21685939, 21726627, 21730054, 21730285, 21738699, 21768338, 21772273, 21829454, 21860413, 21868357, 21900206, 21908610, 21980390, 22158866, 22212957, 22258404, 22327338, 22356909, 22689060, 22955283, 22973961, 23012246, 23017243, 23146907, 23178720, 23188829, 23195225, 23325789, 23361053, 23378338, 23405013, 23431142, 23528009, 23542175, 23564461, 23584478, 23612968, 23644655, 23687376, 23831578, 23997214, 24095720, 24252946, 24269383, 24269888, 24292678, 24338688, 24352879, 24363437, 24396487, 24403530, 24418169, 24427291, 24469048, 24469056, 24492000, 24501773, 24561529, 24567333, 24608435, 24681954, 24711455, 24803537, 24913355, 24995980, 25002506, 25236495, 25417160, 25483104, 25485910, 25562429, 25578563, 25581518, 25596730, 25638159, 25640183, 25658205, 25679764, 25682201, 25703330, 25730857, 25779944, 25811962, 25833830, 25893857, 25940440, 26035354, 26073130, 26079947, 26186445, 26234813, 26242183, 26246800, 26265441, 26296889, 26297582, 26317416, 26382850, 26556867, 26586479, 26616862, 26617336, 26725216, 26804170, 26804906, 26823016, 26876209, 26919095, 26985018, 27323814, 27323830, 27449290, 27582276, 27654866, 27662093, 27683117, 28213521, 28415597, 28542650, 29434871, 30327409, 31722981, 31933886, 32081857, 33513601, 33627405, 33667549, 33731431, 33820494, 33828192, 33902596, 34125833, 34262144, 34375550, 34380633, 34403210, 34437586, 34473994, 34480897, 34497368, 34526379, 34530870, 34556812, 34588619, 34589963, 34611296, 34642304, 34655447, 34675408, 34675885, 34731634, 34737445, 34921013, 7535768, 7687743, 8155326, 8444886, 8626767, 9124279, 9482941, 9677429]
MAP2K1 (Dual specificity mitogen-activated protein kinase kinase 1) activates MAPK3 [ACSN, BEL-Large-Corpus, CancerCellMap, Cui2007, ELM, HINT, HPRD, InnateDB, KEGG-MEDICUS, LMPID, Lit-BM-17, Macrophage, NCI-PID, NetPath, PhosphoNetworks, PhosphoPoint, PhosphoSite, REACH, Reactome, SIGNOR, SPIKE, SignaLink3, Wang, dbPTM, iPTMnet, phosphoELM; PMID 7565670, 7731720, 8226933, 8388392, 12644307, 11104681, 11134045, 9925641, 19197339, 34497368, 8626767, 9006895, 10748187, 11971971, 1518847, 15466476, 16186792, 16464493, 17081983, 17192257, 7687743, 7867743, 93330262, 19058874, 9733512, 17906627, 34743207, 10567369, 10746662, 10995751, 11118451, 11136732, 11319218, 11704645, 11948414, 11986622, 12048245, 12750173, 12920017, 12925710, 12932319, 1330321, 1381507, 15212693, 15342917, 15466214, 15811950, 15851026, 16135787, 17272394, 17563371, 17569879, 18799465, 19541618, 19933846, 26987942, 7559390, 7898932, 7992057, 8223433, 8248196, 8376945, 9447970, 9560161, 9677429, 9694850, 9731057, 11730323, 12270934, 11242034, 21071413, 23331499, 15951569, 17389395, 18083107, 18669648, 18691976, 18983981, 19369195, 19494114, 19534553, 19690332]
MAP2K2 (Dual specificity mitogen-activated protein kinase kinase 2) activates MAPK3 [BEL-Large-Corpus, CancerCellMap, Cui2007, HINT, HPRD, HPRD-phos, InnateDB, KEGG-MEDICUS, Lit-BM-17, Macrophage, NCI-PID, NetPath, PhosphoNetworks, PhosphoPoint, PhosphoSite, REACH, SIGNOR, SPIKE, SignaLink3, Wang, dbPTM, iPTMnet, phosphoELM; PMID 11251083, 8226933, 11134045, 8626767, 9006895, 15580310, 16497976, 17389395, 18669648, 18691976, 18707149, 19651622, 19901323, 20068231, 7687743, 11971971, 15466476, 16464493, 17081983, 17192257, 7867743, 93330262, 17906627, 10746662, 11118451, 11136732, 11704645, 11948414, 11986622, 12750173, 12920017, 12932319, 1381507, 1411546, 15212693, 15342917, 15466214, 15811950, 15851026, 17272394, 17569879, 18799465, 19219045, 19541618, 19933846, 26987942, 7559390, 7898932, 8223433, 8376945, 9447970, 9694850, 9731057, 11730323, 16887817, 11242034, 18988627, 21071413, 23331499, 15951569, 18083107, 18983981, 19369195, 19494114, 19534553, 19690332]
MAPK3 (Mitogen-activated protein kinase 3) activates MAPK3 [HINT, HPRD, HPRD-phos, IntAct, NetPath, PhosphoSite, SIGNOR, dbPTM, iPTMnet; PMID 14625311, 16627622, 18983981, 19847302, 22307056, 25195011, 30982749, 15580310, 16497976, 17192257, 17389395, 18669648, 18691976, 18707149, 19651622, 19901323, 20068231, 7687743, 8626767, 12840032, 1322499, 862676, 11971971, 15466214, 15466476, 16464493, 17081983, 7867743, 93330262, 12388423, 12697810, 12792650, 14676207, 8226933, 1712480, 19060905]
DUSP6 (Dual specificity protein phosphatase 6) activates (majority of sources) or inhibits MAPK3 [Cui2007, HINT, HPRD, IntAct, NCI-PID, Reactome, SIGNOR, SignaLink3, Wang; PMID 12840032, 27880917, 32707033, 9535927, 11432864, 12110689, 14690430, 15509650, 17322878, 21493899, 22569333, 8626780, 8910287, 9596579, 18988627, 23331499, 9922370]
DUSP1 (Dual specificity protein phosphatase 1) activates (majority of sources) or inhibits MAPK3 [DEPOD, HINT, HPRD, InnateDB, IntAct, Lit-BM-17, NCI-PID, Reactome, SIGNOR, SignaLink3, Wang; PMID 12676937, 14695202, 20858750, 10617468, 11278799, 20347885, 25241761, 7535768, 7761091, 7939666, 8221888, 9430728, 23331499, 9922370]
DUSP9 (Dual specificity protein phosphatase 9) activates (majority of sources) or inhibits MAPK3 [Cui2007, DEPOD, HINT, HPRD, IntAct, Reactome, SIGNOR, SignaLink3, Wang; PMID 11988087, 18296638, 9030581, 27880917, 32707033, 25241761, 21908610, 23331499, 9922370]
JUN (Transcription factor Jun) acts on MAPK3 [ACSN, CancerCellMap, HPRD, NetPath; PMID 11274345, 12738796, 17439715, 18039929, 20506250, 8545107, 14676207, 1922387]
MAP3K8 (Mitogen-activated protein kinase kinase kinase 8) acts on MAPK3 [PhosphoPoint, PhosphoSite; PMID 11971971, 15466476, 16464493, 17081983, 7687743, 7867743, 8626767, 93330262]
MAPK1 (Mitogen-activated protein kinase 1) activates MAPK3 [Cui2007, HINT, InnateDB, IntAct, Lit-BM-17, REACH, Reactome, Wang; PMID 32707033, 33961781, 12975377, 23397142, 16424009, 19058874, 23602568, 21707490]
MAPK14 (Mitogen-activated protein kinase 14) inhibits MAPK3 [ACSN, CancerCellMap, HINT, HPRD, InnateDB, IntAct, Lit-BM-17, NetPath, SPIKE, Wang; PMID 11274345, 12738796, 15187187, 18039929, 12697810, 11238443, 21675959, 23397142]
PPP2CA (Serine/threonine-protein phosphatase 2A catalytic subunit alpha isoform) inhibits MAPK3 [ACSN, HPRD, SIGNOR; PMID 10995457, 16680151, 18039929, 18042541, 18588945, 12624094, 16456541, 12840032]
ATF2 (Cyclic AMP-dependent transcription factor ATF-2) acts on MAPK3 [ACSN, InnateDB; PMID 11274345, 12738796, 17439715, 18039929, 20506250, 8545107, 15192015]
IQGAP1 (Ras GTPase-activating-like protein IQGAP1) activates MAPK3 [NCI-PID, Wang; PMID 11319218, 1330321, 16135787, 17563371, 7992057, 8226933, 8248196]
JAK2 (Tyrosine-protein kinase JAK2) acts on MAPK3 [HPRD, PhosphoSite, iPTMnet, phosphoELM; PMID 11971971, 15466476, 16464493, 17081983, 7687743, 7867743, 8626767]
KSR1 (Kinase suppressor of Ras 1) activates MAPK3 [NCI-PID, Wang; PMID 10567369, 1330321, 19219045, 19541618, 7992057, 8226933, 8248196]
RPS6KA2 (Ribosomal protein S6 kinase alpha-2) acts on MAPK3 [HINT, HPRD, InnateDB, IntAct, Lit-BM-17, NetPath, PhosphoPoint, SPIKE; PMID 12832467, 32707033, 33961781, 9155018, 8939914, 25241761, 23602568]
SHOC2 (Leucine-rich repeat protein SHOC-2) acts on MAPK3 [ACSN; PMID 11023813, 11226259, 17496910, 19289794, 19541618, 19565474]
ARRB1 (Beta-arrestin-1) activates MAPK3 [HPRD, SignaLink3, Wang; PMID 10347142, 9388255, 15364949, 21071413, 23331499]
DUSP4 (Dual specificity protein phosphatase 4) activates (majority of sources) or inhibits MAPK3 [Cui2007, DEPOD, HINT, HPRD, InnateDB, Kinexus, Reactome, SIGNOR, SignaLink3, Wang; PMID 7535768, 11387337, 15315965, 18988627, 23331499]
DUSP5 (Dual specificity protein phosphatase 5) inhibits (majority of sources) or activates MAPK3 [DEPOD, HPRD, Reactome, SIGNOR, SPIKE, SignaLink3, Wang; PMID 19741200, 7836374, 10224087, 12944906, 23331499]
MAP3K1 (Mitogen-activated protein kinase kinase kinase 1) activates MAPK3 [Kinexus, Lit-BM-17, SignaLink3; PMID 15315965, 24135036, 25241761, 12049732, 23331499]
PEA15 (Astrocytic phosphoprotein PEA-15) activates MAPK3 [HINT, HPRD, HuRI, InnateDB, IntAct, Lit-BM-17, SignaLink3; PMID 11702783, 33961781, 21900206, 32296183, 23331499]
PRKCA (Protein kinase C alpha type) activates MAPK3 [NCI-PID, SPIKE, Wang; PMID 11704645, 12598525, 8903320, 9160888, 19074803]
PRKCZ (Protein kinase C zeta type) activates MAPK3 [HPRD, PhosphoPoint, TCRcuration, Wang; PMID 15721486, 11035106, 12900386, 12942541, 23109003]
PTPN7 (Tyrosine-protein phosphatase non-receptor type 7) inhibits MAPK3 [BioGRID, DEPOD, HINT, HPRD, InnateDB, NCI-PID, Wang; PMID 10559944, 10206983, 10702794, 12413699, 10415025]
RPS6KA3 (Ribosomal protein S6 kinase alpha-3) acts on MAPK3 [HINT, HPRD, InnateDB, IntAct, Lit-BM-17, NetPath, PhosphoPoint; PMID 12832467, 32707033, 9915826, 25241761, 8939914]
MAPK11 (Mitogen-activated protein kinase 11) activates MAPK3 [ACSN, Wang; PMID 11274345, 12738796, 15187187, 18039929]
MAPK13 (Mitogen-activated protein kinase 13) inhibits MAPK3 [ACSN, Wang; PMID 11274345, 12738796, 15187187, 18039929]
PTPN5 (Tyrosine-protein phosphatase non-receptor type 5) inhibits MAPK3 [HINT, HPRD, NetPath, SPIKE, Wang; PMID 27880917, 28330616, 33961781, 9857190]
RAF1 (RAF proto-oncogene serine/threonine-protein kinase) activates MAPK3 [HPRD, NCI-PID, SPIKE, Wang; PMID 9446616, 18319301, 19435802, 18039929]
ARF6 (ADP-ribosylation factor 6) activates MAPK3 [NCI-PID, Wang; PMID 15210957, 16452216, 17363898]
BRAF (Serine/threonine-protein kinase B-raf) activates MAPK3 [NCI-PID, SPIKE, Wang; PMID 18319301, 19435802, 18039929]
DAPK1 (Death-associated protein kinase 1) inhibits MAPK3 [HPRD, InnateDB, IntAct, Lit-BM-17, PhosphoPoint, SPIKE; PMID 15616583, 25241761, 17145710]
EGF (Pro-epidermal growth factor) activates MAPK3 [BEL-Large-Corpus, Wang; PMID 15531749, 16024629, 17081983]
FGF2 (Fibroblast growth factor 2) activates MAPK3 [NCI-PID, Sparser, Wang; PMID 12750158, 29436393, 9490736]
LCK (Tyrosine-protein kinase Lck) activates MAPK3 [HPRD, SIGNOR, iPTMnet; PMID 8506364, 8618896, 17998336]
PLD2 (Phospholipase D2) activates MAPK3 [NCI-PID, Wang; PMID 12824293, 12890486, 16049136]
PTPRJ (Receptor-type tyrosine-protein phosphatase eta) inhibits MAPK3 [DEPOD, HINT, IntAct, Lit-BM-17, SIGNOR, SPIKE; PMID 19494114, 19167335, 12771128]
PTPRR (Receptor-type tyrosine-protein phosphatase R) inhibits MAPK3 [HINT, HPRD, NetPath, SPIKE, Wang; PMID 10419510, 9857190, 10066421]
RHOA (Transforming protein RhoA) activates MAPK3 [NCI-PID, Wang; PMID 10617617, 12810709, 9854026]
RPS6KA1 (Ribosomal protein S6 kinase alpha-1) acts on MAPK3 [CancerCellMap, HINT, HPRD, InnateDB, NetPath, PhosphoPoint; PMID 12832467, 32707033, 9915826]
TNFSF10 (Tumor necrosis factor ligand superfamily member 10) activates MAPK3 [BEL-Large-Corpus, NCI-PID, Wang; PMID 11278665, 12668516, 14715858]
ARRB2 (Beta-arrestin-2) inhibits MAPK3 [BioGRID, Lit-BM-17, Wang; PMID 12473660, 25241761]
DUSP23 (Dual specificity protein phosphatase 23) inhibits MAPK3 [DEPOD, SIGNOR; PMID 15147733, 27281782]
DUSP3 (Dual specificity protein phosphatase 3) inhibits MAPK3 [DEPOD, HINT, HPRD, Reactome, SIGNOR, Wang; PMID 10224087, 12840032]
F11R (Junctional adhesion molecule A) activates MAPK3 [NCI-PID, Wang; PMID 12750158, 9490736]
GRK2 (G protein-coupled receptor kinase 2) acts on MAPK3 [HPRD, PhosphoPoint; PMID 10574913, 10727525]
HGF (Hepatocyte growth factor) inhibits MAPK3 [BEL-Large-Corpus, Wang; PMID 16397249, 17667909]
LAMTOR3 (Ragulator complex protein LAMTOR3) activates MAPK3 [HPRD, SIGNOR, SignaLink3, Wang; PMID 9733512, 23331499]
MAP3K14 (Mitogen-activated protein kinase kinase kinase 14) activates MAPK3 [HPRD, NCI-PID, Wang; PMID 12049732, 16691505]
MKNK1 (MAP kinase-interacting serine/threonine-protein kinase 1) acts on MAPK3 [BioGRID, HINT, HPRD, PhosphoPoint; PMID 9155018, 32707033]
PPP1CA (Serine/threonine-protein phosphatase PP1-alpha catalytic subunit) inhibits MAPK3 [HPRD, SIGNOR; PMID 12624094, 12840032]
PRKCB (Protein kinase C beta type) activates MAPK3 [NCI-PID, Wang; PMID 10327068, 8903320]
PRKCE (Protein kinase C epsilon type) inhibits MAPK3 [HPRD, PhosphoPoint, Wang; PMID 16461926, 16810323]
PTPRB (Receptor-type tyrosine-protein phosphatase beta) activates MAPK3 [HINT, IntAct, SIGNOR, SPIKE; PMID 12840032, 19167335]
PTPRE (Receptor-type tyrosine-protein phosphatase epsilon) inhibits MAPK3 [DEPOD, HPRD, Wang; PMID 12754301, 15588985]
RPS6KA4 (Ribosomal protein S6 kinase alpha-4) acts on MAPK3 [HPRD, PhosphoPoint, SPIKE; PMID 9792677, 17145710]
STAT1 (Signal transducer and activator of transcription 1-alpha/beta) activates MAPK3 [NCI-PID, Wang; PMID 10995751, 12048245]
TP53 (Cellular tumor antigen p53) inhibits MAPK3 [HPRD, InnateDB, SPIKE, Wang; PMID 10958792, 16713569]
WDR83 (WD repeat domain-containing protein 83) activates MAPK3 [SIGNOR, SignaLink3; PMID 15118098, 23331499]
APBB1 (Amyloid beta precursor protein binding family B member 1) activates MAPK3 [SIGNOR, Wang; PMID 14697653]
ARAF (Serine/threonine-protein kinase A-Raf) activates MAPK3 [SPIKE; PMID 18039929]
CDC25A (M-phase inducer phosphatase 1) inhibits MAPK3 [DEPOD, SIGNOR; PMID 15672448]
CDK1 (Cyclin-dependent kinase 1) activates MAPK3 [BioGRID, PhosphoSite, SIGNOR, iPTMnet; PMID 26459638]
DKFZp686L02273 acts on MAPK3 [phosphoELM; PMID 8626767]
DUSP10 (Dual specificity protein phosphatase 10) inhibits MAPK3 [HPRD, Reactome, Wang; PMID 10597297]
DUSP14 (Dual specificity protein phosphatase 14) inhibits MAPK3 [DEPOD, Wang; PMID 11123293]
DUSP29 (Dual specificity phosphatase 29) acts on MAPK3 [DEPOD; PMID 21199871]
FGF19 (Fibroblast growth factor 19) activates MAPK3 [Sparser, Wang; PMID 28508871]
HSPB8 (Heat shock protein beta-8) acts on MAPK3 [HPRD, PhosphoPoint; PMID 11342557]
IL2 (Interleukin-2) activates MAPK3 [NCI-PID, Wang; PMID 15843522]
LYN (Tyrosine-protein kinase Lyn) activates MAPK3 [HPRD, NetPath, SPIKE, Wang; PMID 11131153]
MAP2K3 (Dual specificity mitogen-activated protein kinase kinase 3) activates MAPK3 [HPRD, InnateDB, KEGG-MEDICUS, NetPath; PMID 8226933]
MAP3K2 (Mitogen-activated protein kinase kinase kinase 2) acts on MAPK3 [Kinexus; PMID 15315965]
MAPK8 (Mitogen-activated protein kinase 8) inhibits MAPK3 [HPRD, Wang; PMID 15778365]
MTNR1A (Melatonin receptor type 1A) activates MAPK3 [SPIKE; PMID 18930812]
MYLK (Myosin light chain kinase, smooth muscle) acts on MAPK3 [HPRD, PhosphoPoint; PMID 10402467]
NTRK1 (High affinity nerve growth factor receptor) activates MAPK3 [HPRD, Wang; PMID 1463607]
PLAT (Tissue-type plasminogen activator) activates MAPK3 [HPRD, Wang; PMID 15861134]
PPP2R5C (Serine/threonine-protein phosphatase 2A 56 kDa regulatory subunit gamma isoform) inhibits MAPK3 [SIGNOR; PMID 16456541]
PRKCD (Protein kinase C delta type) inhibits MAPK3 [HPRD, PhosphoPoint, Wang; PMID 12759139]
PRKCQ (Protein kinase C theta type) activates MAPK3 [NCI-PID, Wang; PMID 16210616]
PTPN11 (Tyrosine-protein phosphatase non-receptor type 11) activates MAPK3 [HPRD, Wang; PMID 8197172]
RAP1A (Ras-related protein Rap-1A) activates MAPK3 [NCI-PID, Wang; PMID 16820412]
SNCA (Alpha-synuclein) activates MAPK3 [InnateDB, Wang; PMID 12121974]
TGFB1 (Transforming growth factor beta-1 proprotein) activates MAPK3 [NCI-PID, Wang; PMID 17540773]
TNF (Tumor necrosis factor) activates MAPK3 [BEL-Large-Corpus, Wang; PMID 10903772]
TUB (Tubby protein homolog) activates MAPK3 [SPIKE; PMID 19114066]
Signalling regulators without a cited paper, each activates MAPK3: ADCY1, ADCYAP1, ADRB2, AHR, AKT1, ANGPT1, APP, AR, ASB15, AVP, BDNF, BMP7, BRCA1, BSG, BTC, CAMP, CCN2, CD40, CIRBP, CMA1, CNTF, CRHR1, CSF2, CSF3, CXCL12, CXCL2, EDN1, ELANE, EMD, EPHB2, EPO, ETV1, F2R, F3, FGF10, FGF11, FGF12, FGF13, FGF14, FGF16, FGF17, FGF18, FGF20, FGF21, FGF22, FGF23, FGF7, FGF8, FGF9, FGFR2, FGFR3, FGFR4, FN1, FPR1, FRS2, GAL, GFER, GH1, GHRH, GNAO1, GNAZ, HDGF, HTR2B, IFNB1, IGF1, IGF2, IGFBP5, IL11, IL1B, IL31, IL5, IL6, ITGAV, ITGB3, KHDRBS1, LIF, LITAF, LTK, MAFB, MAP3K7, MATK, MMP13, MRGPRX3, NCOA1, NGF, NPM1, NPY, NR3C1, NRG1, NRG2, NRG3, NRP1, NTF3, NTF4, NTS, NUDT6, OSM, PDGFA, PDPK1, PGR, PIK3CG, PITRM1, PLAU, PPIA, PROC, PROK1, PTH, PTK2B, PTPRF, PYY, RAPGEF3, RAPGEF5, REN, RIPK2, RNASE2, S100P, S1PR1, S1PR2, S1PR3, S1PR4, SDC1, SDC2, SFTPA1, SHC2, SHC3, SOCS3, SOS1, SRC, SUCLA2, TAOK3, THPO, TNFRSF1A, TRAF6, TRH, TSPYL2, TTR, UCN, UTS2, VEGFA [Wang]; AGA, GRB2, IGF1R, INPP5J, IRS1, ITGB1, MAPK9, NFKB1, PELP1, RAC1, RAP1B, SHC1 [Cui2007, Wang]; EGFR, GNAI1, GNAI2, GNAI3 [KEGG-MEDICUS, Wang]; MAP2K4, MAP2K6, MAP2K7 [KEGG-MEDICUS]; PTP4A3 [NCI-PID, Wang]
Signalling regulators without a cited paper, each inhibits MAPK3: BRAP, CAT, CNR1, ENG, FBLN1, FTH1, GIT1, IGFBP3, IL24, MET, NOS1, PIK3CA, PIK3R1, PPP2R5D, PRKAB1, PRKACB, PRKACG, PRKAR1A, PRKAR1B, PRKAR2A, PRKAR2B, PRKCH, RANBP10, RANBP9, SPRY2, TSC22D3, WT1 [Wang]; DUSP16, DUSP7, DUSP8 [Reactome, Wang]; DUSP2 [Cui2007, Reactome, Wang]
Signalling regulators without a cited paper, each activates (majority of sources) or inhibits MAPK3: GNGT1 [Cui2007, Wang]
MYC (Myc proto-oncogene protein) represses transcription of MAPK3 [TFactS; PMID 11085504]
SOX9 (Transcription factor SOX-9) induces transcription of MAPK3 [ExTRI, GEREDB, NTNU.Curated; PMID 11514554]
TWIST1 (Twist-related protein 1) induces transcription of MAPK3 [TRRUST, DoRothEA confidence D; PMID 23222305]
hsa-miR-483-5p targets the mRNA of MAPK3 [miRTarBase; PMID 22465663, 25622783, 33915734]
hsa-miR-144* targets the mRNA of MAPK3 [ncRDeathDB; PMID 25060662]
hsa-miR-144-3p targets the mRNA of MAPK3 [ncRDeathDB; PMID 25060662]
hsa-miR-155* targets the mRNA of MAPK3 [ncRDeathDB; PMID 25142507]
hsa-miR-155-5p targets the mRNA of MAPK3 [ncRDeathDB; PMID 25142507]
hsa-miR-362-3p targets the mRNA of MAPK3 [miRTarBase; PMID 33459949]
hsa-miR-550;hsa-miR-550*;hsa-miR-550a* targets the mRNA of MAPK3 [miRTarBase; PMID 27462780]
Small molecules without a cited paper, each acts on MAPK3: 216239, 36462 [CancerDrugsDB]
Dephosphorylation at Thr202 by DUSP4 [DEPOD, SIGNOR; PMID 7535768]; PPP2CA [SIGNOR; PMID 16456541]; DUSP1 [SIGNOR; PMID 7535768]
Phosphorylation at Thr202 by MAP2K1 [BEL-Large-Corpus, HPRD, KEA, NCI-PID, PhosphoNetworks, PhosphoSite, Reactome, SIGNOR, dbPTM, phosphoELM; PMID 11971971, 15466476, 17192257, 7687743, 8626767, 93330262, 10567369, 10746662, 10995751, 11118451, 11136732, 11319218, 11704645, 11948414, 11986622, 12048245, 12750173, 12920017, 12925710, 12932319, 1330321, 1381507, 15212693, 15342917, 15466214, 15811950, 15851026, 16135787, 17272394, 17563371, 17569879, 18799465, 19541618, 19933846, 7559390, 7898932, 7992057, 8223433, 8226933, 8248196, 8376945, 9447970, 9560161, 9677429, 9694850, 9731057, 17081983, 17389395, 18669648, 18691976, 19369195, 19690332]; MAP2K2 [BEL-Large-Corpus, HPRD, KEA, NCI-PID, PhosphoNetworks, PhosphoSite, SIGNOR, dbPTM, phosphoELM; PMID 17389395, 18669648, 18691976, 19651622, 7687743, 8626767, 11971971, 15466476, 17192257, 93330262, 10746662, 11118451, 11136732, 11704645, 11948414, 11986622, 12750173, 12920017, 12932319, 1381507, 1411546, 15212693, 15342917, 15466214, 15811950, 15851026, 17272394, 17569879, 18799465, 19219045, 19541618, 19933846, 7559390, 7898932, 8223433, 8376945, 9447970, 9694850, 9731057, 17081983, 19369195, 19690332]; MAPK3 [HPRD, KEA, PhosphoSite, Reactome, SIGNOR, phosphoELM; PMID 17192257, 17389395, 18669648, 18691976, 19651622, 7687743, 8626767, 11971971, 15466214, 15466476, 93330262, 1712480]; DUSP1 [NCI-PID, Reactome, SIGNOR; PMID 7535768, 7761091, 7939666, 8221888, 9430728]; MAP3K8 [KEA; PMID 11971971, 15466476, 7687743, 8626767, 93330262]; DUSP4 [KEA, Reactome, SIGNOR; PMID 15315965, 7535768]; PPP2CA [SIGNOR; PMID 16456541]; MAP3K1 [KEA; PMID 15315965]; MAP3K2 [KEA; PMID 15315965]
Dephosphorylation at Tyr204 by DUSP3 [DEPOD, SIGNOR; PMID 10224087, 12840032]; PTPRJ [SIGNOR; PMID 19494114]; DUSP4 [DEPOD, SIGNOR; PMID 7535768]; DUSP1 [SIGNOR; PMID 7535768]
Phosphorylation at Tyr204 by MAP2K1 [BEL-Large-Corpus, HPRD, KEA, NCI-PID, PhosphoNetworks, PhosphoSite, REACH, Reactome, SIGNOR, dbPTM, phosphoELM; PMID 11971971, 15466476, 16464493, 17081983, 17192257, 7687743, 7867743, 8626767, 10567369, 10746662, 10995751, 11118451, 11136732, 11319218, 11704645, 11948414, 11986622, 12048245, 12750173, 12920017, 12925710, 12932319, 1330321, 1381507, 15212693, 15342917, 15466214, 15811950, 15851026, 16135787, 17272394, 17563371, 17569879, 18799465, 19541618, 19933846, 26987942, 7559390, 7898932, 7992057, 8223433, 8226933, 8248196, 8376945, 9447970, 9560161, 9677429, 9694850, 9731057, 15951569, 17389395, 18083107, 18669648, 18691976, 18983981, 19369195, 19494114, 19534553, 19690332]; MAP2K2 [BEL-Large-Corpus, HPRD, KEA, NCI-PID, PhosphoNetworks, PhosphoSite, REACH, SIGNOR, dbPTM, phosphoELM; PMID 15580310, 16497976, 17389395, 18669648, 18691976, 18707149, 19651622, 19901323, 20068231, 11971971, 15466476, 16464493, 17081983, 17192257, 7687743, 7867743, 8626767, 10746662, 11118451, 11136732, 11704645, 11948414, 11986622, 12750173, 12920017, 12932319, 1381507, 1411546, 15212693, 15342917, 15466214, 15811950, 15851026, 17272394, 17569879, 18799465, 19219045, 19541618, 19933846, 26987942, 7559390, 7898932, 8223433, 8376945, 9447970, 9694850, 9731057, 15951569, 18083107, 18983981, 19369195, 19494114, 19534553, 19690332]; MAPK3 [HPRD, KEA, PhosphoSite, Reactome, SIGNOR, phosphoELM; PMID 15580310, 16497976, 17389395, 18669648, 18691976, 18707149, 19651622, 19901323, 20068231, 11971971, 15466476, 16464493, 17081983, 7687743, 7867743, 8626767, 1712480]; JAK2 [HPRD, KEA, PhosphoSite, phosphoELM; PMID 11971971, 15466476, 16464493, 17081983, 7687743, 7867743, 8626767]; MAP3K8 [KEA; PMID 11971971, 15466476, 16464493, 17081983, 7687743, 7867743, 8626767]; DUSP1 [NCI-PID, Reactome, SIGNOR; PMID 7535768, 7761091, 7939666, 8221888, 9430728]; DUSP3 [Reactome, SIGNOR; PMID 10224087, 12840032]; DUSP4 [KEA, Reactome, SIGNOR; PMID 15315965, 7535768]; PTPRJ [SIGNOR; PMID 19494114]; RET [BEL-Large-Corpus, HPRD, PhosphoSite, SIGNOR, phosphoELM; PMID 16153436]; LCK [SIGNOR; PMID 17998336]; MAP3K1 [KEA; PMID 15315965]; MAP3K2 [KEA; PMID 15315965]
Phosphorylation at Thr207 by MAPK3 [PhosphoSite, RLIMS-P, SIGNOR; PMID 19060905, 26823016]; MAP2K1 [PhosphoSite]
Phosphorylation at Tyr210 by MAP2K1 [PhosphoSite]
Phosphorylation at Ser343 by CDK1 [PhosphoSite, SIGNOR; PMID 26459638]
Binding partners, no direction known: SQSTM1 [HINT, InnateDB; PMID 16517408, 20154642]

Intercellular roles and location: intracellular, receptor
SIGNOR pathways: Glucocorticoid receptor Signaling
NetPath pathways: Advanced glycation end-products (AGE/RAGE); Alpha6 Beta4 Integrin; B cell receptor (BCR); Brain-derived neurotrophic factor (BDNF); Corticotropin-releasing hormone (CRH); Epidermal growth factor receptor (EGFR); Fibroblast growth factor-1 (FGF1); Follicle-stimulating hormone (FSH); Gastrin; Ghrelin; Inhibitor of differentiation (ID); Interleukin-1 (IL-1); Interleukin-11 (IL-11); Interleukin-2 (IL-2); Interleukin-3 (IL-3); Interleukin-4 (IL-4); Interleukin-5 (IL-5); Interleukin-6 (IL-6); Interleukin-7 (IL-7); Interleukin-9 (IL-9); Kit Receptor; Leptin; Notch; Oncostatin-M (OSM); Prolactin; Receptor activator of nuclear factor kappa-B ligand (RANKL); T Cell Receptor (TCR); TNF-related weak inducer of apoptosis (TWEAK); Thymic stromal lymphopoietin (TSLP); Thyroid-stimulating hormone (TSH); Transforming growth factor beta (TGF-beta) receptor; Tumor necrosis factor (TNF) alpha; Wnt
SignaLink pathways: JAK/STAT; Nuclear hormone receptor; Receptor tyrosine kinase; T-cell receptor; TGF